Relations of Homo sapiens DSC1 in Comparative Toxicogenomics Database, through Pathway Commons
Gene-to-gene relations here were derived automatically, often by joining two papers through a shared chemical. They need not mean that one gene acts on the other.

DSC1 has its expression controlled by OSM.
DSC1 is affected by 17beta-estradiol [PMID 36828454]; 17beta-hydroxy-5alpha-androstan-3-one [PMID 29581250]; 9-cis-retinoic acid [PMID 15982314]; Arsenic [PMID 32525701]; U0126 [PMID 32076005]; all-trans-4-oxoretinoic acid [PMID 15982314]; all-trans-retinoic acid [PMID 15982314]; antimonite [PMID 32076005]; arsenite(3-) [PMID 32076005]; atrazine [PMID 22378314]; avobenzone [PMID 31016361]; benzo[a]pyrene [PMID 27901495]; cadmium atom [PMID 35301059]; calcitriol [PMID 21592394]; deoxynivalenol [PMID 33890134]; dipotassium bis[mu-tartrato(4-)]diantimonate(2-) trihydrate [PMID 28713220]; ethylparaben [PMID 37690743]; fonofos [PMID 22847954]; ibuprofen [PMID 17070997]; isotretinoin [PMID 15982314]; paracetamol [PMID 22230336]; parathion [PMID 22847954]; perfluorohexanesulfonic acid [PMID 25812627]; perfluorononanoic acid [PMID 25812627]; perfluorooctanoic acid [PMID 25812627].
DSC1 is affected by ribonucleotide; rofecoxib [PMID 17070997]; silicon dioxide [PMID 23806026]; sodium arsenite [PMID 28713220]; sodium dodecyl sulfate [PMID 31734321]; terbufos [PMID 22847954]; testosterone [PMID 21592394].